probable transcriptional regulator (PA4165)

Organism: Pseudomonas aeruginosa PAO1
General function: regulation of transcription, DNA-templated, biosynthetic process
Specific function: sequence-specific DNA binding transcription factor activity, pyridoxal phosphate binding, catalytic activity